MNXR158636: Medium-Chain Acyl Coenzyme A Dehydrogenase

Reaction: FADH2 (MNXM1105762) + 2 H(+) (MNXM1) + (2E)-Tridecenoyl Coenzyme A (MNXM744517) = tridecanoyl-CoA(4-) (MNXM1106158) + FAD (MNXM1364149)
Mass and charge balanced.
Compounds:
- FADH2 (MNXM1105762; chebi:58307), C27H33N9O15P2, charge -2, SMILES CC1=CC2=C(C=C1C)N(C[C@H](O)[C@H](O)[C@H](O)COP(=O)([O-])OP(=O)([O-])OC[C@H]1O[C@@H](N3C=NC4=C3N=CN=C4N)[C@H](O)[C@@H]1O)C1=C(N2)C(=O)NC(=O)N1
- H(+) (MNXM1; mnx:PROTON), H, charge 1, SMILES [H+]
- (2E)-Tridecenoyl Coenzyme A (MNXM744517; biggM:M00069), C34H54N7O17P3S, charge -4, SMILES CCCCCCCCCC/C=C/C(=O)SCCNC(=O)CCNC(=O)[C@H](O)C(C)(C)COP(=O)([O-])OP(=O)([O-])OC[C@H]1O[C@@H](N2C=NC3=C(N)N=CN=C32)[C@H](O)[C@@H]1OP(=O)([O-])[O-]
- tridecanoyl-CoA(4-) (MNXM1106158; chebi:84061), C34H56N7O17P3S, charge -4, SMILES CCCCCCCCCCCCC(=O)SCCNC(=O)CCNC(=O)[C@H](O)C(C)(C)COP(=O)([O-])OP(=O)([O-])OC[C@H]1O[C@@H](N2C=NC3=C2N=CN=C3N)[C@H](O)[C@@H]1OP(=O)([O-])[O-]
- FAD (MNXM1364149; chebi:57692), C27H33N9O15P2, charge 0, SMILES CC1=CC2=C(C=C1C)N(C[C@H](O)[C@H](O)[C@H](O)COP(=O)(O)OP(=O)(O)OC[C@H]1O[C@@H](N3C=NC4=C3N=CN=C4N)[C@H](O)[C@@H]1O)C1=NC(=O)NC(=O)C1=N2

The same reaction in each source database:
- BiGG HMR_3186 (Medium-Chain Acyl Coenzyme A Dehydrogenase): Flavin adenine dinucleotide reduced + (2E)-Tridecenoyl Coenzyme A = Flavin adenine dinucleotide oxidized + Tridecanoyl Coenzyme A
